MNXR100705: Heparan-N-sulfatase, lysosomal

Reaction: Heparan sulfate, degradation product 1 + H2O = Heparan sulfate, degradation product 2 + sulfate
Not balanced or not checked.
Compounds:
- Heparan sulfate, degradation product 1 (MNXM11753; biggM:hs_deg1)
- H2O (WATER; mnx:WATER), H2O, charge 0, SMILES [H]O[H]
- Heparan sulfate, degradation product 2 (MNXM11764; biggM:hs_deg2)
- sulfate (MNXM58; chebi:16189), O4S, charge -2, SMILES O=S(=O)([O-])[O-]

The same reaction in each source database:
- BiGG HS1ly (Heparan-N-sulfatase, lysosomal): H+ + Heparan sulfate, degradation product 2 + Sulfate = H2O H2O + Heparan sulfate, degradation product 1
